Organism: Yersinia pseudotuberculosis serotype IB (strain PB1/+)

Sub-pathway: GMP from guanine
Step 1 of 1: Xanthine-guanine phosphoribosyltransferase, gene gpt (YPTS_0943), UniProt B2K658, EC 2.4.2.-, 2.4.2.22
  guanine + 5-phospho-alpha-D-ribose 1-diphosphate => GMP + diphosphate [RHEA:25424]
  xanthine + 5-phospho-alpha-D-ribose 1-diphosphate => XMP + diphosphate [RHEA:10800]
  hypoxanthine + 5-phospho-alpha-D-ribose 1-diphosphate => IMP + diphosphate [RHEA:17973]
  Cofactors: Mg(2+)
  Location: Cell inner membrane; Peripheral membrane protein
  Function: Purine salvage pathway enzyme that catalyzes the transfer of the ribosyl-5-phosphate group from 5-phospho-alpha-D-ribose 1-diphosphate (PRPP) to the N9 position of the 6-oxopurines guanine and xanthine to form the corresponding ribonucleotides GMP (guanosine 5'-monophosphate) and XMP (xanthosine 5'-monophosphate), with the release of PPi. To a lesser extent, also acts on hypoxanthine.
  Evidence for the pathway: by sequence model

Pathway: GMP biosynthesis via salvage pathway (purine metabolism) in Yersinia pseudotuberculosis serotype IB (strain PB1/+).
